Glycan: (3,6-Anhydro-Glc)2 (Glc)2
KEGG glycan G08940

Properties:
* Mass: 630.6
* Composition: (3,6-Anhydro-Glc)2 (Glc)2

Cross-references:
* CCSD
* GlyTouCan: G10665RH
* JCGGDB: JCGG-STR014367
